MNXR131356: reaction in the MetaNetX namespace

Reaction: chloroacetate [side 1] = chloroacetate [side 2]
Mass and charge balanced. Transport between compartments.
Compounds:
- chloroacetate (MNXM1468; chebi:23123), C2H2ClO2, charge -1, SMILES O=C([O-])CCl

The same reaction in each source database:
- SABIO-RK 12469: Chloroacetic acid [inside] <=> Chloroacetic acid [outside]
